A KEGG ortholog group

## Functional classification
KEGG Orthology (KO) > Brite Hierarchies > Protein families: genetic information processing > Mitochondrial biogenesis
Mitochondrial biogenesis > Mitochondrial DNA transcription, translation, and replication factors > Mitochondrial transcription and translation factors > Other mitochondrial DNA transcription and translation factors

Name of this ortholog: mitochondrial mRNA pseudouridine synthase TRUB2
KEGG ortholog K23497
Symbol: TRUB2
EC: 5.4.99.-

## Genes in model organisms
Homo sapiens (human): TRUB2
Mus musculus (house mouse): Trub2
Drosophila melanogaster (fruit fly): CG7849
Caenorhabditis elegans (nematode): Y43B11AR.3
Rattus norvegicus (rat): Trub2
Danio rerio (zebrafish): trub2

## Cross-references
GO: 0009982

## References
Zucchini C et al. The human TruB family of pseudouridine synthase genes, including the Dyskeratosis Congenita 1 gene and the novel member TRUB1. Int J Mol Med 11:697-704 (2003) doi:10.3892/ijmm.11.6.697
